A compound

## Properties
  Sequence: 0 Thr  1 Leu  2 D-Orn  3 Ile  4 Val  5 Val  6 D-Lys  7 Val 8 D-Leu  9 Lys  10 D-Tyr  11 Leu  12 Val
  Type: NRP
  Organism: Brevibacillus texasporus
  Gene: 0 btA [UP:Q2VQ17]; 1-2 btB [UP:Q2VQ16]; 3-6 btC [UP:Q2VQ15]; 7-8 btD [UP:Q2VQ14]; 9-10 btE [UP:Q2VQ13]; 11-12 btF [UP:Q2VQ12]

Name of this compound: BT1583
KEGG compound C15825

## Comment
  0 Thr is modified by 4-methyl-4-[(E)-2-butenyl]-4,N-methyl. (i.e. 4-methyl-4-[(E)-2-butenyl]-4,N-methyl-threonine, Bmt)

## Cross-references
  PubChem: 47205150
  ChEBI: 80110
